NAD(+) biosynthesis in Chromobacterium violaceum (strain ATCC 12472 / DSM 30191 / JCM 1249 / CCUG 213 / NBRC 12614 / NCIMB 9131 / NCTC 9757 / MK)

Class: Cofactor biosynthesis

Sub-pathway: nicotinate D-ribonucleotide from nicotinate
Step 1 of 1: Nicotinate phosphoribosyltransferase, gene pncB (CV_3422), UniProt Q7NSK2, EC 6.3.4.21
  5-phospho-alpha-D-ribose 1-diphosphate + nicotinate + ATP + H2O = nicotinate beta-D-ribonucleotide + ADP + phosphate + diphosphate [RHEA:36163]
  Evidence for the pathway: by sequence model

Sub-pathway: deamido-NAD(+) from nicotinate D-ribonucleotide
Step 1 of 1: Probable nicotinate-nucleotide adenylyltransferase, gene nadD (CV_0519), UniProt Q7P0P7, EC 2.7.7.18
  nicotinate beta-D-ribonucleotide + ATP + H(+) = deamido-NAD(+) + diphosphate [RHEA:22860]
  Function: Catalyzes the reversible adenylation of nicotinate mononucleotide (NaMN) to nicotinic acid adenine dinucleotide (NaAD).
  Evidence for the pathway: by sequence model
